Text mining of the figure suggests these Homo sapiens genes: BAX, CXCL8, CLEC7A, BAK1, TNF

Caption: Epithelial responses to A. fumigatus. Epithelial responses to A. fumigatus vary dramatically according to fungal morphotype and host cell origin, the latter denoted in red for alveolar epithelial cells and blue for bronchial epithelial cells. Contact with A. fumigatus spores prompts rapid cytoskeletal reorganisation and loss of focal adherence, possibly via spore-associated toxins []. In bronchial epithelial cells recognition of germinating conidia and hyphae leads to upregulation of Dectin-1 expression at the host cell membrane and phosphorylation-mediated activation of phosphatidylinositol3-kinase (PI3K), mitogen activated protein kinase (MAPK) p38 and ERK1/2 signalling, leading to TNFα, IL-8, and β-defensin expression (HBD-2 and -9) [,,]. In AECs, challenge with A. fumigatus culture filtrate prompts MAPK ERK1/2, p38, and c-Jun N-terminal protein kinases (JNK) phosphorylation, in a partially fungal protease-dependent manner, leading to lytic death of the host cell [,]. JNK or p38 inhibitors protect against host damage []. The secreted products of cultured A. fumigatus also elicit remodelling of the respiratory epithelium involving heightened expression of classical Th2 cytokines (IL-4, IL-5, IL-13), serum IgE, collagen deposition, and neutrophil (N) and eosinophil (E) recruitment []. Gliotoxin exposure induces cytoskeletal collapse, cell peeling, and apoptosis. Gt activates the JNK pathway leading to apoptosis. JNK triple-phosphorylates the pro-apoptotic protein Bim, leading to pro-apoptotic Bak and Bax activation, mitochondrial membrane permeabilization, and apoptosis [,,,]. Italicised text indicates responses observed in whole animals or humans.
Paper: Anti-Aspergillus Activities of the Respiratory Epithelium in Health and Disease. Margherita Bertuzzi, et al. J Fungi (Basel). 2018 Mar;4(1):8. PMC5872311, F2
Pathway figure: Epithelial responses to A
